Organism: Homo sapiens
Source: DisGeNet, disease

Members (15):
1. ATP6V0A4, ATP6V1B1, BSND, CA2, CLCNKB, CTNS, EHHADH, FAH, KCNJ1, SCNN1B, SLC12A1, SLC12A3, SLC4A1, SLC4A4, TRPM6

Category: Renal tubular acidosis